# Acetazolamide sodium (JAN)
KEGG drug D01196
Also called: Diamox (TN)

Properties
Formula: C4H5N4O3S2. Na
Exact mass: 243.9701
Mol weight: 244.23

Efficacy
Antiglaucoma, Carbonic anhydrase inhibitor

Diseases
Chronic simple (open-angle) glaucoma

Pathways of the targets
Proximal tubule bicarbonate reclamation (hsa04964)

Class
Cardiovascular agent
DG01534  Carbonic anhydrase inhibitor
Ophthalmic agent
DG03201  Intraocular pressure lowering agent

Classification
Anatomical Therapeutic Chemical (ATC) classification > S SENSORY ORGANS > S01 OPHTHALMOLOGICALS > S01E ANTIGLAUCOMA PREPARATIONS AND MIOTICS > S01EC Carbonic anhydrase inhibitors > S01EC01 Acetazolamide
USP drug classification > Cardiovascular Agents > Cardiovascular Agents, Other > Acetazolamide
USP drug classification > Ophthalmic Agents > Intraocular Pressure Lowering Agents > Carbonic Anhydrase Inhibitors, Ophthalmic > Acetazolamide
Therapeutic category of drugs in Japan > 2  Agents affecting individual organs > 21  Cardiovascular agents > 213  Diuretics > 2134  Carbonic anhydrase inhibitors
Drug groups > Cardiovascular agent > DG01534  Carbonic anhydrase inhibitor > DG01134  Acetazolamide
Drug groups > Ophthalmic agent > DG03201  Intraocular pressure lowering agent > DG01134  Acetazolamide
Drug classes > Ophthalmic agent > DG03201  Intraocular pressure lowering agent
Target-based classification of drugs > Enzymes > Lyases (EC4) > Aldehyde-lyases > CA

Comment
Sulfonamide derivative
Diuretic action
Therapeutic category: 2134
ATC code: S01EC01
Chemical structure group: DG01134
Product (DG01134): D00218<JP/US> D01196<JP/US>

Cross-references
CAS: 1424-27-7
PubChem: 7848259
ChEBI: 31163
LigandBox: D01196
NIKKAJI: J24.636K
